Organism: Homo sapiens

Ligands in cell-cell communication lists:
1. AMH (Anti-Muellerian hormone): listed by CellChatDB v2, CellPhoneDB v5, ICELLNET v2; AMH signalling; secreted signaling; KEGG: hsa04060; Signaling by Muellerian-inhibiting factor; ligand-receptor; Cytokine: TGF; PMID 22710174, 32333774

Receptor: AMHR2+ACVR1